EC 1.5.99.14: 6-hydroxypseudooxynicotine dehydrogenase (BRENDA)
Reaction: 1-(6-hydroxypyridin-3-yl)-4-(methylamino)butan-1-one + acceptor + H2O = 1-(2,6-dihydroxypyridin-3-yl)-4-(methylamino)butan-1-one + reduced acceptor
Class: Oxidoreductases > Acting on the CH-NH group of donors > With unknown physiological acceptors
KEGG pathways: Microbial metabolism in diverse environments; Nicotinate and nicotinamide metabolism
MetaCyc pathways: nicotine degradation I (pyridine pathway)

Protein:
- Pseudarthrobacter oxydans, Agrobacterium tumefaciens, Agrobacterium tumefaciens S33 [Freudenberg 1988, Li 2016, Wang 2019, Shang 2021]
- 6-hlno (Q93NH4) (encoded on megaplasmid pAO1); Paenarthrobacter nicotinovorans [Sachelaru 2006]
- kdhA (O87681), kdhB (O87682), kdhC (Q933N0) (O87681 i.e. subunit KdhA/KdhM, O87682 i.e. subunit KdhB/KdhS, Q933N0 i.e. sunbunit KdhC/KdhL); Paenarthrobacter nicotinovorans [Wang 2021]

Natural substrates and products:
- 6-hydroxypseudooxynicotine + EtfAB + H2O -> 6-hydroxy-3-succinoylsemialdehyde-pyridine + methylamine + reduced EtfAB; Agrobacterium tumefaciens, Agrobacterium tumefaciens S33 [Wang 2019]

Substrates and products:
- no electron acceptors: NAD(P)+, O2, and ferredoxin; Agrobacterium tumefaciens, Agrobacterium tumefaciens S33 [Wang 2019]
- 1-(6-hydroxypyridin-3-yl)-4-(methylamino)butan-1-one + acceptor + H2O -> 1-(2,6-dihydroxypyridin-3-yl)-4-(methylamino)butan-1-one + reduced acceptor; Pseudarthrobacter oxydans [Freudenberg 1988]
- 1-(6-hydroxypyridin-3-yl)-4-(methylamino)butan-1-one + phenazine methosulfate + H2O -> 1-(2,6-dihydroxypyridin-3-yl)-4-(methylamino)butan-1-one + reduced phenazine methosulfate; Paenarthrobacter nicotinovorans [Wang 2021]
- 6-hydroxypseudooxynicotine + 2,6-dichlorophenolindophenol + H2O -> 6-hydroxy-3-succinoylsemialdehyde-pyridine + methylamine + reduced 2,6-dichlorophenolindophenol; Agrobacterium tumefaciens, Agrobacterium tumefaciens S33 [Li 2016, Wang 2019]

Cofactors:
- [4Fe-4S]-center; Agrobacterium tumefaciens [Li 2016]
- FAD; Paenarthrobacter nicotinovorans [Wang 2021]
- FAD (contains 1 mol FAD, 1 mol molybdenum, 4 mol iron and 2 mol labile sulfur per mol of enzyme); Pseudarthrobacter oxydans [Freudenberg 1988]
- FMN; Agrobacterium tumefaciens [Li 2016]
- iron-sulfur centre (presence of two [Fe2-S2] centers); Paenarthrobacter nicotinovorans [Wang 2021]
- molybdopterin cytosine dinucleotide; Paenarthrobacter nicotinovorans [Wang 2021]
- molybdopterin cytosine dinucleotide (cofactor is required for assembly of the heterotrimeric molybdenum enzyme); Paenarthrobacter nicotinovorans [Sachelaru 2006]

Metals and ions:
- Iron (contains 1 mol FAD, 1 mol molybdenum, 4 mol iron and 2 mol labile sulfur per mol of enzyme); Pseudarthrobacter oxydans [Freudenberg 1988]
- Molybdenum (contains 1 mol FAD, 1 mol molybdenum, 4 mol iron and 2 mol labile sulfur per mol of enzyme); Pseudarthrobacter oxydans [Freudenberg 1988]

KM:
- 0.0125 mM for 1-(6-hydroxypyridin-3-yl)-4-(methylamino)butan-1-one (wild-type, PBS, pH 8.0, 30°C); Paenarthrobacter nicotinovorans [Wang 2021]
- 0.0125 mM for 1-(6-hydroxypyridin-3-yl)-4-(methylamino)butan-1-one (wild-type, pH 8.0, 30°C); Paenarthrobacter nicotinovorans [Wang 2021]
- 0.0151 mM for 1-(6-hydroxypyridin-3-yl)-4-(methylamino)butan-1-one (wild-type, Tris/HCl, pH 8.5, 30°C); Paenarthrobacter nicotinovorans [Wang 2021]
- 0.0159 mM for 1-(6-hydroxypyridin-3-yl)-4-(methylamino)butan-1-one (wild-type, Tris/HCl, pH 8.0, 30°C); Paenarthrobacter nicotinovorans [Wang 2021]
- 0.0214 mM for 1-(6-hydroxypyridin-3-yl)-4-(methylamino)butan-1-one (mutant R383A, pH 8.0, 30°C); Paenarthrobacter nicotinovorans [Wang 2021]
- 0.0223 mM for 1-(6-hydroxypyridin-3-yl)-4-(methylamino)butan-1-one (wild-type, Tris/HCl, pH 7.4, 30°C); Paenarthrobacter nicotinovorans [Wang 2021]
- 0.0234 mM for 1-(6-hydroxypyridin-3-yl)-4-(methylamino)butan-1-one (wild-type, PBS, pH 7.4, 30°C); Paenarthrobacter nicotinovorans [Wang 2021]
- 0.026 mM for 1-(6-hydroxypyridin-3-yl)-4-(methylamino)butan-1-one (mutant F269A, pH 8.0, 30°C); Paenarthrobacter nicotinovorans [Wang 2021]
- 0.0377 mM for 1-(6-hydroxypyridin-3-yl)-4-(methylamino)butan-1-one (wild-type, Tris/HCl, pH 6.8, 30°C); Paenarthrobacter nicotinovorans [Wang 2021]
- 0.065 mM for 1-(6-hydroxypyridin-3-yl)-4-(methylamino)butan-1-one (wild-type, PBS, pH 6.4, 30°C); Paenarthrobacter nicotinovorans [Wang 2021]

kcat:
- 10.58 s-1 for 1-(6-hydroxypyridin-3-yl)-4-(methylamino)butan-1-one (wild-type, PBS, pH 7.4, 30°C); Paenarthrobacter nicotinovorans [Wang 2021]
- 2.3 s-1 for 1-(6-hydroxypyridin-3-yl)-4-(methylamino)butan-1-one (mutant F269A, pH 8.0, 30°C); Paenarthrobacter nicotinovorans [Wang 2021]
- 5.13 s-1 for 1-(6-hydroxypyridin-3-yl)-4-(methylamino)butan-1-one (wild-type, PBS, pH 6.4, 30°C); Paenarthrobacter nicotinovorans [Wang 2021]
- 6.3 s-1 for 1-(6-hydroxypyridin-3-yl)-4-(methylamino)butan-1-one (mutant R383A, pH 8.0, 30°C); Paenarthrobacter nicotinovorans [Wang 2021]
- 8.92 s-1 for 1-(6-hydroxypyridin-3-yl)-4-(methylamino)butan-1-one (wild-type, Tris/HCl, pH 8.5, 30°C); Paenarthrobacter nicotinovorans [Wang 2021]
- 9.03 s-1 for 1-(6-hydroxypyridin-3-yl)-4-(methylamino)butan-1-one (wild-type, PBS, pH 8.0, 30°C); Paenarthrobacter nicotinovorans [Wang 2021]
- 9.03 s-1 for 1-(6-hydroxypyridin-3-yl)-4-(methylamino)butan-1-one (wild-type, pH 8.0, 30°C); Paenarthrobacter nicotinovorans [Wang 2021]
- 9.09 s-1 for 1-(6-hydroxypyridin-3-yl)-4-(methylamino)butan-1-one (wild-type, Tris/HCl, pH 6.8, 30°C); Paenarthrobacter nicotinovorans [Wang 2021]
- 9.28 s-1 for 1-(6-hydroxypyridin-3-yl)-4-(methylamino)butan-1-one (wild-type, Tris/HCl, pH 7.4, 30°C); Paenarthrobacter nicotinovorans [Wang 2021]
- 9.47 s-1 for 1-(6-hydroxypyridin-3-yl)-4-(methylamino)butan-1-one (wild-type, Tris/HCl, pH 8.0, 30°C); Paenarthrobacter nicotinovorans [Wang 2021]

kcat/KM:
- 240 mM-1 s-1 for 1-(6-hydroxypyridin-3-yl)-4-(methylamino)butan-1-one (wild-type, Tris/HCl, pH 6.8, 30°C); Paenarthrobacter nicotinovorans [Wang 2021]
- 300 mM-1 s-1 for 1-(6-hydroxypyridin-3-yl)-4-(methylamino)butan-1-one (mutant R383A, pH 8.0, 30°C); Paenarthrobacter nicotinovorans [Wang 2021]
- 420 mM-1 s-1 for 1-(6-hydroxypyridin-3-yl)-4-(methylamino)butan-1-one (wild-type, Tris/HCl, pH 7.4, 30°C); Paenarthrobacter nicotinovorans [Wang 2021]
- 450 mM-1 s-1 for 1-(6-hydroxypyridin-3-yl)-4-(methylamino)butan-1-one (wild-type, PBS, pH 7.4, 30°C); Paenarthrobacter nicotinovorans [Wang 2021]
- 590 mM-1 s-1 for 1-(6-hydroxypyridin-3-yl)-4-(methylamino)butan-1-one (wild-type, Tris/HCl, pH 8.5, 30°C); Paenarthrobacter nicotinovorans [Wang 2021]
- 600 mM-1 s-1 for 1-(6-hydroxypyridin-3-yl)-4-(methylamino)butan-1-one (wild-type, Tris/HCl, pH 8.0, 30°C); Paenarthrobacter nicotinovorans [Wang 2021]
- 720 mM-1 s-1 for 1-(6-hydroxypyridin-3-yl)-4-(methylamino)butan-1-one (wild-type, PBS, pH 8.0, 30°C); Paenarthrobacter nicotinovorans [Wang 2021]
- 720 mM-1 s-1 for 1-(6-hydroxypyridin-3-yl)-4-(methylamino)butan-1-one (wild-type, pH 8.0, 30°C); Paenarthrobacter nicotinovorans [Wang 2021]
- 80 mM-1 s-1 for 1-(6-hydroxypyridin-3-yl)-4-(methylamino)butan-1-one (wild-type, PBS, pH 6.4, 30°C); Paenarthrobacter nicotinovorans [Wang 2021]
- 90 mM-1 s-1 for 1-(6-hydroxypyridin-3-yl)-4-(methylamino)butan-1-one (mutant F269A, pH 8.0, 30°C); Paenarthrobacter nicotinovorans [Wang 2021]

Specific activity:
- 28.3 µmol/min/mg (37°C, pH 7.5); Pseudarthrobacter oxydans [Freudenberg 1988]

Function:
- physiological function (6-hydroxypseudooxynicotine dehydrogenase utilizes the electron transfer flavoprotein EtfAB as the physiological electron acceptor. The electrons are further transferred from the reduced EtfAB to coenzyme Q by the catalysis of electron transfer flavoprotein:ubiquinone oxidoreductase. Disruption of the EtfAB genes in the nicotine-degrading gene cluster decreases the growth rate of Agrobacter tumefaciens S33 on nicotine but not on 6-hydroxy-3-succinoylpyridine); Agrobacterium tumefaciens [Wang 2019]
- physiological function (Rid protein (participating in metabolite damage repair) encoded by a gene in the nicotine-degrading gene cluster enhances the reaction of 6-hydroxypseudooxynicotine dehydrogenase. Rid relieves the toxicity of the presumed imine intermediate produced in the 6-hydroxypseudooxynicotine dehydrogenase reaction and, in the presence of Rid, 6-hydroxypseudooxynicotine dehydrogenase maintains a high level of activity and the amount of the reaction product is increased by at least 5fold. Disruption of the Rid gene leads to slower growth on nicotine); Agrobacterium tumefaciens [Shang 2021]

Variants:
- E345A (mutation in subunit KdhL, inactive); Paenarthrobacter nicotinovorans [Wang 2021]
- E748A (mutation in subunit KdhL, inactive); Paenarthrobacter nicotinovorans [Wang 2021]
- F269A (mutation in subunit KdhL, 8fold decrease in catalytic efficiency); Paenarthrobacter nicotinovorans [Wang 2021]
- R383A (mutation in subunit KdhL, 2fold decrease in catalytic efficiency); Paenarthrobacter nicotinovorans [Wang 2021]
- W551A (mutation in subunit KdhL, inactive); Paenarthrobacter nicotinovorans [Wang 2021]

Subunits:
- x * 73349, calculated from amino acid sequence; Agrobacterium tumefaciens [Li 2016]
- heterotrimer (1 * 82000, 1 * 30000, 1 * 15000, SDS-PAGE); Pseudarthrobacter oxydans [Freudenberg 1988]

Molecular weight:
- 120000 Da (gel filtration); Pseudarthrobacter oxydans [Freudenberg 1988]
- 15000 Da (1 * 82000, 1 * 30000, 1 * 15000, SDS-PAGE); Pseudarthrobacter oxydans [Freudenberg 1988]
- 30000 Da (1 * 82000, 1 * 30000, 1 * 15000, SDS-PAGE); Pseudarthrobacter oxydans [Freudenberg 1988]
- 82000 Da (1 * 82000, 1 * 30000, 1 * 15000, SDS-PAGE); Pseudarthrobacter oxydans [Freudenberg 1988]

Crystal structure:
- structure of the Kdh holoenzyme, with its three subunits KdhL, KdhM, and KdhS, and their associated cofactors molybdopterin cytosine dinucleotide, two iron-sulfur clusters (Fe2S2), and flavin adenine dinucleotide, respectively. The residues Glu345, Try551, and Glu748 of KdhL participate in substrate binding, and Phe269 and Arg383 of KdhL contribute to stabilize the molybdopterin cytosine dinucleotide conformation; Paenarthrobacter nicotinovorans [Wang 2021]

Cloning:
- expressed in Escherichia coli; Agrobacterium tumefaciens [Li 2016]

Names used:
- KdhA; Paenarthrobacter nicotinovorans [Wang 2021]
- KdhB; Paenarthrobacter nicotinovorans [Wang 2021]
- KdhC; Paenarthrobacter nicotinovorans [Wang 2021]
- KdhL; Paenarthrobacter nicotinovorans [Wang 2021]
- KdhM; Paenarthrobacter nicotinovorans [Wang 2021]
- KdhS; Paenarthrobacter nicotinovorans [Wang 2021]
- PNO; Agrobacterium tumefaciens [Li 2016, Shang 2021]

References:
[Freudenberg 1988] Freudenberg, W.; Koenig, K.; Andreesen, J.R. Nicotine dehydrogenase from Arthrobacter oxidans: A molybdenum-containing hydroxylase (1988), FEMS Microbiol. Lett., 52, 13-18.
[Sachelaru 2006] Sachelaru, P.; Schiltz, E.; Brandsch, R. A functional mobA gene for molybdopterin cytosine dinucleotide cofactor biosynthesis is required for activity and holoenzyme assembly of the heterotrimeric nicotine dehydrogenases of Arthrobacter nicotinovorans (2006), Appl. Environ. Microbiol., 72, 5126-5131.
[Li 2016] Li, H.; Xie, K.; Yu, W.; Hu, L.; Huang, H.; Xie, H.; Wang, S. Nicotine dehydrogenase complexed with 6-hydroxypseudooxynicotine oxidase involved in the hybrid nicotine-degrading pathway in Agrobacterium tumefaciens S33 (2016), Appl. Environ. Microbiol., 82, 1745-1755 .
[Wang 2019] Wang, R.; Yi, J.; Shang, J.; Yu, W.; Li, Z.; Huang, H.; Xie, H.; Wang, S. 6-Hydroxypseudooxynicotine dehydrogenase delivers electrons to electron transfer flavoprotein during nicotine degradation by Agrobacterium tumefaciens S33 (2019), Appl. Environ. Microbiol., 85, e00454 .
[Shang 2021] Shang, J.; Wang, X.; Zhang, M.; Wang, R.; Zhang, C.; Huang, H.; Wang, S. Rid enhances the 6-hydroxypseudooxynicotine dehydrogenase reaction in nicotine degradation by Agrobacterium tumefaciens S33 (2021), Appl. Environ. Microbiol., 87, e02769 .
[Wang 2021] Wang, L.; Mu, X.; Li, W.; Xu, Q.; Xu, P.; Zhang, L.; Zhang, Y.; Wu, G. Structural, mechanistic, and functional insights into an Arthrobacter nicotinovorans molybdenum hydroxylase involved in nicotine degradation (2021), Molecules, 26, 4387 .